Organism: Acaryochloris marina (strain MBIC 11017)

Member: Light-independent protochlorophyllide reductase subunit B, gene chlB (AM1_1539), UniProt B0C929, EC 1.3.7.7
  chlorophyllide a + oxidized 2[4Fe-4S]-[ferredoxin] + 2 ADP + 2 phosphate = protochlorophyllide a + reduced 2[4Fe-4S]-[ferredoxin] + 2 ATP + 2 H2O [RHEA:28202]
  Cofactors: [4Fe-4S] cluster
  Evidence for the pathway: by sequence model
Member: Light-independent protochlorophyllide reductase iron-sulfur ATP-binding protein, gene chlL (AM1_1445), UniProt B0C7T2, EC 1.3.7.7
  chlorophyllide a + oxidized 2[4Fe-4S]-[ferredoxin] + 2 ADP + 2 phosphate = protochlorophyllide a + reduced 2[4Fe-4S]-[ferredoxin] + 2 ATP + 2 H2O [RHEA:28202]
  Cofactors: [4Fe-4S] cluster
  Evidence for the pathway: by sequence model
Member: Light-independent protochlorophyllide reductase subunit N, gene chlN (AM1_1444), UniProt B0C7T1, EC 1.3.7.7
  chlorophyllide a + oxidized 2[4Fe-4S]-[ferredoxin] + 2 ADP + 2 phosphate = protochlorophyllide a + reduced 2[4Fe-4S]-[ferredoxin] + 2 ATP + 2 H2O [RHEA:28202]
  Cofactors: [4Fe-4S] cluster
  Function: Component of the dark-operative protochlorophyllide reductase (DPOR) that uses Mg-ATP and reduced ferredoxin to reduce ring D of protochlorophyllide (Pchlide) to form chlorophyllide a (Chlide). This reaction is light-independent. The NB-protein (ChlN-ChlB) is the catalytic component of the complex.
  Evidence for the pathway: by sequence model

Pathway: chlorophyll biosynthesis (light-independent) (porphyrin-containing compound metabolism) in Acaryochloris marina (strain MBIC 11017).
